Reaction: (6Z,9Z,12Z)-octadecatrienoyl-containing glycerolipid + 2 a reduced b-type cytochrome + O2 = (6Z,9Z,12Z,15Z)-octadecatetraenoyl-containing glycerolipid + 2 an oxidized b-type cytochrome + 2 H2O
Not balanced or not checked.
Compounds:
- (6Z,9Z,12Z)-octadecatrienoyl-containing glycerolipid (MNXM11636; chebi:90081), C18H29O*, charge 0, SMILES [*]C(=O)CCCC/C=C\C/C=C\C/C=C\CCCCC
- a reduced b-type cytochrome (MNXM726611; metacycM:Cytochromes-B-Reduced), C34H30FeN4O4*, charge -2, SMILES [*][Fe-2]123N4C5=CC6=[N+]1C(=CC1=C(C=C)C(C)=C(C=C7C(C)=C(CCC(=O)[O-])C(=[N+]72)C=C4C(CCC(=O)[O-])=C5C)N13)C(C)=C6C=C
- O2 (MNXM735438; chebi:15379), O2, charge 0, SMILES O=O
- (6Z,9Z,12Z,15Z)-octadecatetraenoyl-containing glycerolipid (MNXM146019; chebi:90079), C18H27O*, charge 0, SMILES [*]C(=O)CCCC/C=C\C/C=C\C/C=C\C/C=C\CC
- an oxidized b-type cytochrome (MNXM726594; metacycM:Cytochromes-B-Oxidized), C34H30FeN4O4*, charge -1, SMILES [*][Fe-]123N4C5=CC6=[N+]1C(=CC1=C(C=C)C(C)=C(C=C7C(C)=C(CCC(=O)[O-])C(=[N+]72)C=C4C(CCC(=O)[O-])=C5C)N13)C(C)=C6C=C
- H2O (WATER; mnx:WATER), H2O, charge 0, SMILES [H]O[H]

The same reaction in each source database:
- MetaCyc: a [glycerolipid]-gamma-linolenate + dioxygen + 2 a ferrocytochrome b5 + 2 H+ => a [glycerolipid]-stearidonate + 2 H2O + 2 a ferricytochrome b5

Names: acyl-lipid omega-3 desaturase (cytochrome b5)
EC numbers: 1.14.19.25 (acyl-lipid omega-3 desaturase (cytochrome b5))
Source identifiers: MetaCyc RXN-16040
MetaNetX MNXR119794
